TPO (Homo sapiens): relations recorded in HumanCyc
These relations were computed from reaction records, so a cited paper may support only one of the underlying steps.

TPO catalyses a step that follows the step catalysed by ACOX1 [PMID 17458872]; ACOX2 [PMID 8387517]; ACOX3; AOC1 [PMID 67547, 1722671, 8144586, 19764817]; AOC2 [PMID 67547, 1722671, 17400359, 19588076]; AOC3 [PMID 67547, 1722671, 8920635, 9653080, 17400359, 19588076]; AOX1 [PMID 43154, 11050152, 14709625]; BZW1; CYBB; DAO [PMID 16616139]; DIO1; DIO2 [PMID 10403186, 11108274, 12586771, 18339710, 18821722]; DIO3 [PMID 7593630, 12586771, 12746313, 18339710, 18821722]; DUOX1 [PMID 67547, 1722671, 11514595, 15972824]; DUOX2 [PMID 67547, 1722671, 11514595, 15972824]; ERO1A [PMID 11707280]; ERO1B [PMID 11707280]; GFER; HAO1; HAO2; IL4I1 [PMID 67547, 1722671, 17356132]; IYD [PMID 67547, 1722671, 16910871, 25395621]; LOX [PMID 41816, 67547, 1722671, 5246001]; LOXL1 [PMID 41816, 67547, 1722671, 5246001]; LOXL2 [PMID 41816, 67547, 1722671, 5246001].
TPO catalyses a step that follows the step catalysed by LOXL3 [PMID 41816, 67547, 1722671, 5246001, 28065600]; LOXL4 [PMID 41816, 67547, 1722671, 5246001]; MAOA [PMID 3996536, 4156831, 11134050, 11812236]; MAOB [PMID 3996536, 4156831, 11134050, 16402116]; NOX1; NOX3; NOX4; NOX5; PAOX; PCYOX1; PIPOX [PMID 10642506, 10772957]; PNPO [PMID 12824491]; PPOX [PMID 8771201]; QSOX1; QSOX2; RNLS [PMID 67547, 1722671, 21699903, 25531177]; SLC5A5 [PMID 15671536, 15850642, 15941870, 16234306, 25595679]; SMOX [PMID 12141946, 12727196]; SOD1 [PMID 2853161]; SOD2 [PMID 10334867]; SOD3 [PMID 67547, 1722671, 6961438, 7172448, 16087389]; SUOX [PMID 956383]; XDH [PMID 6094556].
TPO controls consumption of hydrogen peroxide [PMID 67547, 1722671]; iodide [PMID 67547, 1722671].
TPO controls production of diiodine [PMID 1722671].